Possible mechanisms of BXXD inhibited t-BHP-induced apoptosis
Banxia Xiexin Decoction Ameliorates t-BHP-Induced Apoptosis in Pancreatic Beta Cells by Activating the PI3K/AKT/FOXO1 Signaling Pathway. Li-juan Du, et al. J Diabetes Res. 2020;2020:3695689. PMC7191444, F8

Schematic illustration of possible mechanisms of BXXD inhibited t-BHP-induced apoptosis. Protective function of BXXD for MIN6 cells against t-BHP-induced oxidative damage and apoptosis and improved insulin secretory was activation of the PI3K/AKT/FOXO1 pathway.

Candidate Homo sapiens genes, from OCR of the figure and alias matching: FOXO1, AKT2, AKT3, AKT1, BAX, SOD2, SOD1, SOD3
